An enzyme

Reaction
- acetyl-CoA + L-phenylglycine = (2S)-2-acetylamino-2-phenylacetic acid + CoA

Reactions in KEGG
- Acetyl-CoA + L-Phenylglycine <=> (2S)-2-Acetylamino-2-phenylacetic acid + CoA (R13515)

Substrates
- acetyl-CoA; L-phenylglycine

Products
- (2S)-2-acetylamino-2-phenylacetic acid; CoA

Name of this enzyme: phenylglycine N-acetyltransferase
EC 2.3.1.331
Class: Transferases > Acyltransferases > Transferring groups other than aminoacyl groups
Systematic name: acetyl-CoA:L-phenylgylcine N-acetyltransferase
Also called: natA (gene name)

Comment
- The enzyme has been isolated from the bacterium Chryseobacterium sp. 5-3B. Reduced activity has been observed with L-2-phenylglycine methyl ester, L-2-chlorophenylglycine and L-4-hydroxyphenylglycine.

Orthologs
- phenylglycine N-acetyltransferase (natA, K28317)

History
- EC 2.3.1.331 created 2025

References
- Takenaka S et al. Enantioselective N-acetylation of 2-phenylglycine by an unusual N-acetyltransferase from Chryseobacterium sp. Biotechnol Lett 35:1053-9 (2013) PMID:23479412
- Takenaka S et al. Molecular characterization of a novel N-acetyltransferase from Chryseobacterium sp. Appl Environ Microbiol 80:1770-6 (2014) PMID:24375143
- Takenaka S et al. Homology modeling and prediction of the amino acid residues participating in the transfer of acetyl-CoA to arylalkylamine by the N-acetyltransferase from Chryseobacterium sp. Biotechnol Lett 39:1699-1707 (2017) PMID:28721586
